Irr regulon
Sulfitobacter sp. EE-36, RegPrecise 3

Biological process: Iron homeostasis
Effector: Heme
Regulator family: FUR
Regulator locus tag: EE36_03493
Regulog: Irr - Rhodobacterales
Regulator type: Transcription factor
Regulation mode: repressor
Size: 13 genes in 4 operons
Method: comparative genomics reconstruction; positions are relative to the first gene's start codon

Regulated operons:
Operon iscR-sufS-sufB-EE36_14317-PF04230-sufC-sufD-PF04893-PF04893-sufS2
  Site: AGTTTAGAACGGTTCTAACTT at -116 (score 5.9)
  iscR (EE36_14302): Iron-sulfur cluster regulator IscR
  sufS (EE36_14307): Cysteine desulfurase (EC 2.8.1.7)
  sufB (EE36_14312): Iron-sulfur assembly protein SufB
  EE36_14317: hypothetical protein
  PF04230 (EE36_14322): ExoV domain protein
  sufC (EE36_14327): Iron-sulfur cluster assembly ATPase protein SufC
  sufD (EE36_14332): Iron-sulfur cluster assembly protein SufD
  PF04893 (EE36_14337): hypothetical protein
  PF04893 (EE36_14342): hypothetical protein
  sufS2 (EE36_14347): Cysteine desulfurase (EC 2.8.1.7), SufS subfamily
Operon fssA
  Site: AACTTAGAATCGTTCCAAACC at -76 (score 5.5)
  fssA (EE36_09510): putative nifU-like iron-sulphur cluster scaffold protein
Operon dps
  Site: AGTTTAGAATAATTCCAAAAA at -116 (score 6.3)
  dps (EE36_01790): Non-specific DNA-binding protein Dps / Iron-binding ferritin-like antioxidant protein / Ferroxidase (EC 1.16.3.1)
Operon katG
  Site: ctgTTAGAAcAATTCcAgAaa at -111 (score 4.5)
  katG (EE36_11399): Catalase (EC 1.11.1.6) / Peroxidase (EC 1.11.1.7)
